A compound

## Properties
  Formula: C37H65NO14
  Exact mass: 747.4405
  Mol weight: 747.91

## Reactions
  Erythromycin + Oxygen <=> this compound + H2O (R05519)

## Pathways
  Biosynthesis of 12-, 14- and 16-membered macrolides (map00522)
  Biosynthesis of secondary metabolites (map01110)

## Classification
  Lipids > PK  Polyketides > PK04 Macrolides and lactone polyketides

This compound is Erythromycin E.
KEGG compound C06634

## Cross-references
  PubChem: 8860
  LIPIDMAPS: LMPK04000011
  NIKKAJI: J328J
